Complex: Importin complex, KPNA3 variant
Organism: Homo sapiens
Complex Portal accession: CPX-1057
Also called: Karyopherin complex; IMA4-IMB1 complex; Importin complex alpha4-beta1
Assembly: Heterodimer

A nuclear import complex that functions as a nuclear import receptor for proteins containing a nuclear localisation signal (NLS). Subunit KPNA3 specifically and directly binds to substrates containing either a simple or bipartite NLS motif. Docking of the importin/substrate complex to the nuclear pore complex (NPC) is mediated by KPNB1. KPNB1 binds to nucleoporin FxFG repeats and the complex is subsequently translocated through the pore by an energy requiring, RAN-dependent mechanism. At the nucleoplasmic side of the NPC, RAN-GTP (P62826) binds to KPNB1, the three components separate and KPNA3 and KPNB1 are re-exported from the nucleus to the cytoplasm where GTP is hydrolysed. The directionality of nuclear import is thought to be conferred by an asymmetric distribution of the GTP- and GDP-bound forms of RAN between the cytoplasm and nucleus.

Properties: The N-terminal importin-beta-binding (IBB) domain of the alpha chain also contains the nuclear targeting signal. The beta chain interacts with RAN via its N-terminal HEAT domains and with the IBB domain of the alpha chain via its C-terminus. It probably binds the nuclear pore complex via several of its HEAT domains.

Gene Ontology: cytosol (GO:0005829); nucleoplasm (GO:0005654); nuclear import signal receptor activity (GO:0061608); NLS-dependent protein nuclear import complex (GO:0042564); protein import into nucleus (GO:0006606)

Components:
KPNA3 (Importin subunit alpha-4, UniProt O00505), 1 copy
KPNB1 (Importin subunit beta-1, UniProt Q14974), 1 copy

hu.MAP: huMAP3_00976.1
Evidence: physical interaction evidence used in manual assertion (ECO:0000353); intact:EBI-13942465
References: PMID 26173234, PMID 10523667, PMID 20818336